Pneumococcal disease
KEGG disease H01321
Category: Bacterial infectious disease

Pneumococcal disease (PD) is infectious disease caused by Streptococcus pneumoniae (pneumococcus). PD is particularly common in younger children and in older adults and is roughly divided into invasive and non-invasive disease; the former refers to infections in which the microorganism is isolated from normal sterile body sites, such as the blood or the cerebrospinal fluid. Non-invasive PD can principally be divided into sinusitis, acute otitis media, and community-acquired pneumonia. S. pneumoniae remains the most common bacterial cause of community-acquired pneumonia. The invasive PD burden is mainly determined by pneumococcal meningitis, bacteremic pneumococcal pneumonia, and pneumococcal bacteremia without a primary focus. Incidence and mortality rates of both non-invasive and invasive disease have changed as a result of pneumococcal vaccination in children. However, especially elderly patients with comorbidities remain vulnerable to morbidity and mortality caused by PD.

[Pathogens]
Streptococcus pneumoniae

[Drugs]
Penicillin G potassium
Pneumococcal vaccine polyvalent
Pneumococcal 13-valent conjugate vaccine
Pneumococcal 15-valent conjugate vaccine
Pneumococcal 20-valent conjugate vaccine
Pneumococcal 21-valent conjugate vaccine

[Subgroups]
Invasive pneumoniae disease
Non-invasive pneumoniae disease
Pneumonia due to Streptococcus pneumoniae

[Classification]
Human diseases in ICD-11 classification > 12 Diseases of the respiratory system > Lung infections > CA40  Pneumonia
Genome-based classification of infectious diseases > Bacterial infections > Infections caused by Gram-positive bacteria
Infectious diseases by law in Japan [br08406.html]

[Cross-references]
ICD-11: CA40.07
MeSH: D011008

[References]
Drijkoningen JJ and Rohde GG. Pneumococcal infection in adults: burden of disease. Clin Microbiol Infect 20 Suppl 5:45-51 (2014) doi:10.1111/1469-0691.12461
Feldman C and Anderson R. Recent advances in our understanding of Streptococcus pneumoniae infection. F1000Prime Rep 6:82 (2014) doi:10.12703/P6-82
